A mathematical model

Compartments: default_compartment (size 1e-18); geometry (size 1.5e-15); geometry_sbo_1_sbc_ (size 2.5e-21)

Species
- PKC_slash_PKC_minus_Ca [geometry]: initial 3.72078e-17
- PKC_slash_PKC_minus_Ca_minus_memb_star_ [geometry]: initial 1.38956e-17
- PKC_slash_PKC_minus_DAG_minus_memb_star_ [geometry]: initial 9.43511e-21
- PKC_slash_PKC_minus_Ca_minus_DAG [geometry]: initial 8.46311e-23
- PKC_slash_PKC_minus_DAG [geometry]: initial 1.161e-16
- PKC_slash_PKC_minus_cytosolic [geometry]: initial 1
- PKC_slash_PKM_minus_zeta [geometry]: initial 0.0555556
- DAG [geometry]: initial 0
- AA [geometry]: initial 0
- PKC_minus_active_slash_PKC_minus_act_minus_raf_slash_PKC_minus_act_minus_raf_cplx [geometry]: initial 0
- PKC_minus_active_slash_PKC_minus_inact_minus_GAP_slash_PKC_minus_inact_minus_GAP_cplx [geometry]: initial 0
- PKC_minus_active_slash_PKC_minus_act_minus_GEF_slash_PKC_minus_act_minus_GEF_cplx [geometry]: initial 0
- PKC_minus_active_slash_PKC_minus_phosph_minus_neurogranin_slash_PKC_minus_phosph_minus_neurogranin_cplx [geometry]: initial 0
- PKC_minus_active_slash_PKC_minus_phosph_minus_ng_minus_CaM_slash_PKC_minus_phosph_minus_ng_minus_CaM_cplx [geometry]: initial 0
- PKC_minus_active_slash_phosph_minus_AC2_slash_phosph_minus_AC2_cplx [geometry]: initial 0
- PLA2_slash_PLA2_minus_cytosolic [geometry]: initial 0.4
- PLA2_slash_PLA2_minus_Ca_star_ [geometry]: initial 0
- PLA2_slash_PLA2_minus_Ca_star__slash_kenz_slash_kenz_cplx [geometry]: initial 0
- PLA2_slash_PIP2_minus_PLA2_star_ [geometry]: initial 0
- PLA2_slash_PIP2_minus_PLA2_star__slash_kenz_slash_kenz_cplx [geometry]: initial 0
- PLA2_slash_PIP2_minus_Ca_minus_PLA2_star_ [geometry]: initial 0
- PLA2_slash_PIP2_minus_Ca_minus_PLA2_star__slash_kenz_slash_kenz_cplx [geometry]: initial 0
- PLA2_slash_DAG_minus_Ca_minus_PLA2_star_ [geometry]: initial 0
- PLA2_slash_DAG_minus_Ca_minus_PLA2_star__slash_kenz_slash_kenz_cplx [geometry]: initial 0
- PLA2_slash_PLA2_star__minus_Ca [geometry]: initial 0
- PLA2_slash_PLA2_star__minus_Ca_slash_kenz_slash_kenz_cplx [geometry]: initial 0
- PLA2_slash_PLA2_star_ [geometry]: initial 0
- MAPK_star_ [geometry]: initial 0
- MAPK_star__slash_MAPK_star__slash_MAPK_star__cplx [geometry]: initial 0
- MAPK_star__slash_MAPK_star__minus_feedback_slash_MAPK_star__minus_feedback_cplx [geometry]: initial 0
- MAPK_star__slash_phosph_Sos_slash_phosph_Sos_cplx [geometry]: initial 0
- IP3 [geometry]: initial 0.73
- PLCbeta_slash_PLC [geometry]: initial 0.8
- PLCbeta_slash_PLC_minus_Ca [geometry]: initial 0
- PLCbeta_slash_PLC_minus_Ca_slash_PLC_minus_Ca_slash_PLC_minus_Ca_cplx [geometry]: initial 0
- PLCbeta_slash_PLC_minus_Ca_minus_Gq [geometry]: initial 0
- PLCbeta_slash_PLC_minus_Ca_minus_Gq_slash_PLCb_minus_Ca_minus_Gq_slash_PLCb_minus_Ca_minus_Gq_cplx [geometry]: initial 0
- PLCbeta_slash_PLC_minus_Gq [geometry]: initial 0
- BetaGamma [geometry]: initial 0
- G_star_GTP [geometry]: initial 0
- G_star_GDP [geometry]: initial 0
- Gq_slash_G_minus_GDP [geometry]: initial 1
- Gq_slash_mGluR [geometry]: initial 0.3
- Gq_slash_Rec_minus_Glu [geometry]: initial 0
- Gq_slash_Rec_minus_Gq [geometry]: initial 0
- Gq_slash_Rec_minus_Glu_minus_Gq [geometry]: initial 0
- Gq_slash_Blocked_minus_rec_minus_Gq [geometry]: initial 0
- MAPK_slash_craf_minus_1 [geometry]: initial 0.5
- MAPK_slash_craf_minus_1_star_ [geometry]: initial 0
- MAPK_slash_MAPKK [geometry]: initial 0.5
- MAPK_slash_MAPK [geometry]: initial 3.6
- MAPK_slash_craf_minus_1_star__star_ [geometry]: initial 0
- MAPK_slash_MAPK_minus_tyr [geometry]: initial 0
- MAPK_slash_MAPKK_star_ [geometry]: initial 0
- MAPK_slash_MAPKK_star__slash_MAPKKtyr_slash_MAPKKtyr_cplx [geometry]: initial 0
- MAPK_slash_MAPKK_star__slash_MAPKKthr_slash_MAPKKthr_cplx [geometry]: initial 0
- MAPK_slash_MAPKK_minus_ser [geometry]: initial 0
- MAPK_slash_Raf_minus_GTP_minus_Ras [geometry]: initial 0
- MAPK_slash_Raf_minus_GTP_minus_Ras_slash_Raf_minus_GTP_minus_Ras_dot_1_slash_Raf_minus_GTP_minus_Ras_dot_1_cplx [geometry]: initial 0
- MAPK_slash_Raf_minus_GTP_minus_Ras_slash_Raf_minus_GTP_minus_Ras_dot_2_slash_Raf_minus_GTP_minus_Ras_dot_2_cplx [geometry]: initial 0
- MAPK_slash_Raf_star__minus_GTP_minus_Ras [geometry]: initial 0
- MAPK_slash_Raf_star__minus_GTP_minus_Ras_slash_Raf_star__minus_GTP_minus_Ras_dot_1_slash_Raf_star__minus_GTP_minus_Ras_dot_1_cplx [geometry]: initial 0
- MAPK_slash_Raf_star__minus_GTP_minus_Ras_slash_Raf_star__minus_GTP_minus_Ras_dot_2_slash_Raf_star__minus_GTP_minus_Ras_dot_2_cplx [geometry]: initial 0
- MKP_minus_1 [geometry]: initial 0.02
- MKP_minus_1_slash_MKP1_minus_tyr_minus_deph_slash_MKP1_minus_tyr_minus_deph_cplx [geometry]: initial 0
- MKP_minus_1_slash_MKP1_minus_thr_minus_deph_slash_MKP1_minus_thr_minus_deph_cplx [geometry]: initial 0
- PPhosphatase2A [geometry]: initial 1
- PPhosphatase2A_slash_craf_minus_deph_slash_craf_minus_deph_cplx [geometry]: initial 0
- PPhosphatase2A_slash_MAPKK_minus_deph_slash_MAPKK_minus_deph_cplx [geometry]: initial 0
- PPhosphatase2A_slash_MAPKK_minus_deph_minus_ser_slash_MAPKK_minus_deph_minus_ser_cplx [geometry]: initial 0
- PPhosphatase2A_slash_craf_star__star__minus_deph_slash_craf_star__star__minus_deph_cplx [geometry]: initial 0
- Ras_slash_GEF_minus_Gprot_minus_bg [geometry]: initial 0
- Ras_slash_GEF_minus_Gprot_minus_bg_slash_GEF_minus_bg_act_minus_ras_slash_GEF_minus_bg_act_minus_ras_cplx [geometry]: initial 0
- Ras_slash_inact_minus_GEF [geometry]: initial 0.1
- Ras_slash_GEF_star_ [geometry]: initial 0
- Ras_slash_GEF_star__slash_GEF_star__minus_act_minus_ras_slash_GEF_star__minus_act_minus_ras_cplx [geometry]: initial 0
- Ras_slash_GTP_minus_Ras [geometry]: initial 0
- Ras_slash_GDP_minus_Ras [geometry]: initial 0.5
- Ras_slash_GAP_star_ [geometry]: initial 0
- Ras_slash_GAP [geometry]: initial 0.01
- Ras_slash_GAP_slash_GAP_minus_inact_minus_ras_slash_GAP_minus_inact_minus_ras_cplx [geometry]: initial 0
- Ras_slash_inact_minus_GEF_star_ [geometry]: initial 0
- Ras_slash_CaM_minus_GEF [geometry]: initial 0
- Ras_slash_CaM_minus_GEF_slash_CaM_minus_GEF_minus_act_minus_ras_slash_CaM_minus_GEF_minus_act_minus_ras_cplx [geometry]: initial 0
- PKA_minus_active [geometry]: initial 0
- PKA_minus_active_slash_PKA_minus_phosph_minus_GEF_slash_PKA_minus_phosph_minus_GEF_cplx [geometry]: initial 0
- PKA_minus_active_slash_PKA_minus_phosph_minus_I1_slash_PKA_minus_phosph_minus_I1_cplx [geometry]: initial 0
- PKA_minus_active_slash_phosph_minus_PDE_slash_phosph_minus_PDE_cplx [geometry]: initial 0
- CaM_minus_Ca4 [geometry]: initial 0
- Shc_star__dot_Sos_dot_Grb2 [geometry]: initial 0
- Shc_star__dot_Sos_dot_Grb2_slash_Sos_dot_Ras_GEF_slash_Sos_dot_Ras_GEF_cplx [geometry]: initial 0
- EGFR_slash_EGFR [geometry]: initial 0.166667
- EGFR_slash_L_dot_EGFR [geometry]: initial 0
- EGFR_slash_L_dot_EGFR_slash_phosph_PLC_g_slash_phosph_PLC_g_cplx [geometry]: initial 0
- EGFR_slash_L_dot_EGFR_slash_phosph_Shc_slash_phosph_Shc_cplx [geometry]: initial 0
- EGFR_slash_SHC [geometry]: initial 0.5
- EGFR_slash_SHC_star_ [geometry]: initial 0
- EGFR_slash_Internal_L_dot_EGFR [geometry]: initial 0
- Sos_slash_Sos_star__dot_Grb2 [geometry]: initial 0
- Sos_slash_Grb2 [geometry]: initial 1
- Sos_slash_Sos_dot_Grb2 [geometry]: initial 0
- Sos_slash_Sos_star_ [geometry]: initial 0
- Sos_slash_Sos [geometry]: initial 0.1
- PLC_g_slash_PLC_g [geometry]: initial 0.82
- PLC_g_slash_PLC_G_star_ [geometry]: initial 0
- PLC_g_slash_Ca_dot_PLC_g [geometry]: initial 0
- PLC_g_slash_Ca_dot_PLC_g_star_ [geometry]: initial 0
- CaMKII_slash_CaMKII [geometry]: initial 70
- CaMKII_slash_CaMKII_minus_CaM [geometry]: initial 0
- CaMKII_slash_CaMKII_minus_thr286_star__minus_CaM [geometry]: initial 0
- CaMKII_slash_CaMKII_star__star__star_ [geometry]: initial 0
- CaMKII_slash_CaMKII_minus_thr286 [geometry]: initial 0
- CaMKII_slash_CaMK_minus_thr306 [geometry]: initial 0
- CaMKII_slash_tot_CaM_CaMKII_slash_CaM_act_305_slash_CaM_act_305_cplx [geometry]: initial 0
- CaMKII_slash_tot_CaM_CaMKII_slash_CaM_act_286_slash_CaM_act_286_cplx [geometry]: initial 0
- CaMKII_slash_tot_autonomous_CaMKII_slash_auton_305_slash_auton_305_cplx [geometry]: initial 0
- CaMKII_slash_tot_autonomous_CaMKII_slash_auton_286_slash_auton_286_cplx [geometry]: initial 0
- PP1_minus_active [geometry]: initial 1.8
- PP1_minus_active_slash_Deph_minus_thr286_slash_Deph_minus_thr286_cplx [geometry]: initial 0
- PP1_minus_active_slash_Deph_minus_thr305_slash_Deph_minus_thr305_cplx [geometry]: initial 0
- PP1_minus_active_slash_Deph_minus_thr306_slash_Deph_minus_thr306_cplx [geometry]: initial 0
- PP1_minus_active_slash_Deph_minus_thr286c_slash_Deph_minus_thr286c_cplx [geometry]: initial 0
- PP1_minus_active_slash_Deph_thr286b_slash_Deph_thr286b_cplx [geometry]: initial 0
- CaM_slash_CaM [geometry]: initial 20
- CaM_slash_neurogranin_minus_CaM [geometry]: initial 0
- CaM_slash_neurogranin_star_ [geometry]: initial 0
- CaM_slash_neurogranin [geometry]: initial 10
- CaM_minus_Ca3 [geometry]: initial 0
- CaM_minus_TR2_minus_Ca2 [geometry]: initial 0
- CaM_po_Ca_pc_n_minus_CaNAB_slash_dephosph_neurogranin_slash_dephosph_neurogranin_cplx [geometry]: initial 0
- CaM_po_Ca_pc_n_minus_CaNAB_slash_dephosph_inhib1_slash_dephosph_inhib1_cplx [geometry]: initial 0
- CaM_po_Ca_pc_n_minus_CaNAB_slash_dephosph_minus_PP1_minus_I_star__slash_dephosph_minus_PP1_minus_I_star__cplx [geometry]: initial 0
- PP1_slash_I1 [geometry]: initial 1.8
- PP1_slash_I1_star_ [geometry]: initial 0.001
- PP1_slash_PP1_minus_I1_star_ [geometry]: initial 0
- PP1_slash_PP1_minus_I1 [geometry]: initial 0
- PP2A [geometry]: initial 0.12
- PP2A_slash_PP2A_minus_dephosph_minus_I1_slash_PP2A_minus_dephosph_minus_I1_cplx [geometry]: initial 0
- PP2A_slash_PP2A_minus_dephosph_minus_PP1_minus_I_star__slash_PP2A_minus_dephosph_minus_PP1_minus_I_star__cplx [geometry]: initial 0
- CaNAB_minus_Ca4 [geometry]: initial 0
- CaNAB_minus_Ca4_slash_dephosph_inhib1_noCaM_slash_dephosph_inhib1_noCaM_cplx [geometry]: initial 0
- PP2B_slash_CaNAB [geometry]: initial 1
- PP2B_slash_CaNAB_minus_Ca2 [geometry]: initial 0
- PP2B_slash_CaMCa3_minus_CaNAB [geometry]: initial 0
- PP2B_slash_CaMCa2_minus_CANAB [geometry]: initial 0
- PP2B_slash_CaMCa4_minus_CaNAB [geometry]: initial 0
- PKA_slash_R2C2 [geometry]: initial 0.5
- PKA_slash_R2C2_minus_cAMP [geometry]: initial 0
- PKA_slash_R2C2_minus_cAMP2 [geometry]: initial 0
- PKA_slash_R2C2_minus_cAMP3 [geometry]: initial 0
- PKA_slash_R2C2_minus_cAMP4 [geometry]: initial 0
- PKA_slash_R2C_minus_cAMP4 [geometry]: initial 0
- PKA_slash_R2_minus_cAMP4 [geometry]: initial 0
- PKA_slash_PKA_minus_inhibitor [geometry]: initial 0.25
- PKA_slash_inhibited_minus_PKA [geometry]: initial 0
- cAMP [geometry]: initial 0
- AC_slash_AC1_minus_CaM [geometry]: initial 0
- AC_slash_AC1 [geometry]: initial 0.02
- AC_slash_AC2_star_ [geometry]: initial 0
- AC_slash_AC2_minus_Gs [geometry]: initial 0
- AC_slash_AC2 [geometry]: initial 0.015
- AC_slash_AC1_minus_Gs [geometry]: initial 0
- AC_slash_AMP [geometry_sbo_1_sbc_]: initial 325493
- AC_slash_AC2_star__minus_Gs [geometry]: initial 0
- AC_slash_cAMP_minus_PDE [geometry]: initial 0.45
- AC_slash_cAMP_minus_PDE_slash_PDE_slash_PDE_cplx [geometry]: initial 0
- AC_slash_cAMP_minus_PDE_star_ [geometry]: initial 0
- AC_slash_cAMP_minus_PDE_star__slash_PDE_star__slash_PDE_star__cplx [geometry]: initial 0
- AC_slash_PDE1 [geometry]: initial 2
- AC_slash_PDE1_slash_PDE1_slash_PDE1_cplx [geometry]: initial 0
- AC_slash_CaM_dot_PDE1 [geometry]: initial 0
- AC_slash_CaM_dot_PDE1_slash_CaM_dot_PDE1_slash_CaM_dot_PDE1_cplx [geometry]: initial 0
- Gs_minus_alpha [geometry]: initial 0
- Ca [geometry]: initial 0.08
- Ca_input [geometry]: initial 0
- PKM_slash_Ca_detector [geometry]: initial 1
- PKM_slash_PKM_synthesis [geometry]: initial 0.00555556
- PKM_slash_PKM_synthesis_slash_kenz_slash_kenz_cplx [geometry]: initial 0
- PKM_slash_Ca_dot_detector_complex [geometry]: initial 0
- PKM_slash_Ca_dot_detector_complex_slash_kenz_slash_kenz_cplx [geometry]: initial 0
- PKM_slash_PKM_activator [geometry]: initial 0.0944444
- PLA2_slash_APC [geometry]: initial 30; fixed. arachodonylphosphatidylcholine is the favoured substrate from Wijkander and Sundler, JBC 202 pp 873-880, 1991. Their assay used 30 uM substrate, which is what the kinetics in this model are based on. For the later model we should locate a more realistic value for APC.
- temp_minus_PIP2 [geometry]: initial 2.5; fixed. This isn\'t explicitly present in the M&L model, but is obviously needed. I assume its conc is fixed at 1uM for now, which is a bit high. PLA2 is stim 7x by PIP2 @ 0.5 uM (Leslie and Channon BBA 1045:261(1990) Leslie and Channon say PIP2 is present at 0.1 - 0.2mol% range in membs, which comes to 50 nM. Ref is Majerus et al Cell 37 pp 701-703 1984 Lets use a lower level of 30 nM, same ref....
- Glu [geometry]: initial 0; fixed. Varying the amount of (steady state) glu between .01 uM and up, the final amount of G*GTP complex does not change much. This means that the system should be reasonably robust wr to the amount of glu in the synaptic cleft. It would be nice to know how fast it is removed.
- PLCbeta_slash_Inositol [geometry]: initial 0; fixed
- PLCbeta_slash_PC [geometry_sbo_1_sbc_]: initial 0; fixed. Phosphatidylcholine is the main (around 55%) metabolic product of DAG, follwed by PE (around 25%). Ref is Welsh and Cabot, JCB35:231-245(1987)
- PIP2 [geometry]: initial 10; fixed
- Gq_slash_mGluRAntag [geometry]: initial 0; fixed. I am implementing this as acting only on the Rec-Gq complex, based on a more complete model PLC_Gq48.g which showed that the binding to the rec alone contributed only a small amount.
- EGFR_slash_EGF [geometry]: initial 0; fixed
- AC_slash_ATP [geometry]: initial 5000; fixed. ATP is present in all cells between 2 and 10 mM. See Lehninger.
- PKM_slash_AA_pool [geometry]: initial 1; fixed
- PKM_slash_degraded_PKM [geometry]: initial 0; fixed
- PKC_minus_active [geometry]: initial 0; fixed
- CaMKII_slash_tot_CaM_CaMKII [geometry]: initial 0; fixed
- CaMKII_slash_tot_autonomous_CaMKII [geometry]: initial 0; fixed
- CaM_po_Ca_pc_n_minus_CaNAB [geometry]: initial 0; fixed

Reactions
1. PKC_slash_PKC_minus_act_minus_by_minus_Ca: PKC_slash_PKC_minus_cytosolic [geometry] + Ca [geometry] <=> PKC_slash_PKC_minus_Ca [geometry]
   rate = kf * PKC_slash_PKC_minus_cytosolic * Ca - kb * PKC_slash_PKC_minus_Ca
   with kf = 9.00005e-16 litre^2 10^-6 mole^-1 second^-1, kb = 7.5e-16 litre second^-1
   Need est of rate of assoc of Ca and PKC. Assume it is fast The original parameter-searched kf of 439.4 has been scaled by 1/6e8 to account for change of units to n. Kf now 8.16e-7, kb=.6085 Raised kf to 1e-6 to match Ca curve, kb to .5
2. PKC_slash_PKC_minus_act_minus_by_minus_DAG: DAG [geometry] + PKC_slash_PKC_minus_Ca [geometry] <=> PKC_slash_PKC_minus_Ca_minus_DAG [geometry]
   rate = kf * DAG * PKC_slash_PKC_minus_Ca - kb * PKC_slash_PKC_minus_Ca_minus_DAG
   with kf = 1.19997e-17 litre^2 10^-6 mole^-1 second^-1, kb = 1.29522e-14 litre second^-1
   Need est of rate. Assume it is fast Obtained from param search kf raised 10 X : see Shinomura et al PNAS 88 5149-5153 1991. kf changed from 3.865e-7 to 2.0e-7 in line with closer analysis of Shinomura data. 26 June 1996: Corrected DAG data: reduce kf 15x from 2e-7 to 1.333e-8
3. PKC_slash_PKC_minus_Ca_minus_to_minus_memb: PKC_slash_PKC_minus_Ca [geometry] <=> PKC_slash_PKC_minus_Ca_minus_memb_star_ [geometry]
   rate = kf * PKC_slash_PKC_minus_Ca - kb * PKC_slash_PKC_minus_Ca_minus_memb_star_
   with kf = 1.90575e-15 litre second^-1, kb = 5.2539e-15 litre second^-1
4. PKC_slash_PKC_minus_DAG_minus_to_minus_memb: PKC_slash_PKC_minus_Ca_minus_DAG [geometry] <=> PKC_slash_PKC_minus_DAG_minus_memb_star_ [geometry]
   rate = kf * PKC_slash_PKC_minus_Ca_minus_DAG - kb * PKC_slash_PKC_minus_DAG_minus_memb_star_
   with kf = 1.5e-15 litre second^-1, kb = 1.5e-16 litre second^-1
   Raise kb from .087 to 0.1 to match data from Shinomura et al. Lower kf from 1.155 to 1.0 to match data from Shinomura et al.
5. PKC_slash_PKC_minus_n_minus_DAG: PKC_slash_PKC_minus_cytosolic [geometry] + DAG [geometry] <=> PKC_slash_PKC_minus_DAG [geometry]
   rate = kf * PKC_slash_PKC_minus_cytosolic * DAG - kb * PKC_slash_PKC_minus_DAG
   with kf = 9.00004e-19 litre^2 10^-6 mole^-1 second^-1, kb = 1.5e-16 litre second^-1
   kf raised 10 X based on Shinomura et al PNAS 88 5149-5153 1991 closer analysis of Shinomura et al: kf now 1e-8 (was 1.66e-8). Further tweak. To get sufficient AA synergy, increase kf to 1.5e-8 26 June 1996: Corrected DAG levels: reduce kf by 15x from 1.5e-8 to 1e-9
6. PLA2_slash_PLA2_minus_Ca_minus_act: PLA2_slash_PLA2_minus_cytosolic [geometry] + Ca [geometry] <=> PLA2_slash_PLA2_minus_Ca_star_ [geometry]
   rate = kf * PLA2_slash_PLA2_minus_cytosolic * Ca - kb * PLA2_slash_PLA2_minus_Ca_star_
   with kf = 1.49999e-15 litre^2 10^-6 mole^-1 second^-1, kb = 1.5e-16 litre second^-1
   Leslie and Channon BBA 1045 (1990) 261-270 fig6 pp267.
7. PLA2_slash_PIP2_minus_PLA2_minus_act: temp_minus_PIP2 [geometry] + PLA2_slash_PLA2_minus_cytosolic [geometry] <=> PLA2_slash_PIP2_minus_PLA2_star_ [geometry]
   rate = kf * temp_minus_PIP2 * PLA2_slash_PLA2_minus_cytosolic - kb * PLA2_slash_PIP2_minus_PLA2_star_
   with kf = 1.79996e-18 litre^2 10^-6 mole^-1 second^-1, kb = 7.5e-16 litre second^-1
8. PLA2_slash_PIP2_minus_Ca_minus_PLA2_minus_act: temp_minus_PIP2 [geometry] + PLA2_slash_PLA2_minus_Ca_star_ [geometry] <=> PLA2_slash_PIP2_minus_Ca_minus_PLA2_star_ [geometry]
   rate = kf * temp_minus_PIP2 * PLA2_slash_PLA2_minus_Ca_star_ - kb * PLA2_slash_PIP2_minus_Ca_minus_PLA2_star_
   with kf = 1.79996e-17 litre^2 10^-6 mole^-1 second^-1, kb = 1.5e-16 litre second^-1
9. PLA2_slash_DAG_minus_Ca_minus_PLA2_minus_act: DAG [geometry] + PLA2_slash_PLA2_minus_Ca_star_ [geometry] <=> PLA2_slash_DAG_minus_Ca_minus_PLA2_star_ [geometry]
   rate = kf * DAG * PLA2_slash_PLA2_minus_Ca_star_ - kb * PLA2_slash_DAG_minus_Ca_minus_PLA2_star_
   with kf = 4.49996e-18 litre^2 10^-6 mole^-1 second^-1, kb = 6e-15 litre second^-1
   27 June 1996 Scaled kf down by 0.015 from 3.33e-7 to 5e-9 to fit with revised DAG estimates and use of mole-fraction to calculate eff on PLA2.
10. PLA2_slash_Degrade_minus_AA: AA [geometry] <=> PLA2_slash_APC [geometry]
   rate = kf * AA - kb * PLA2_slash_APC
   with kf = 6e-16 litre second^-1, kb = 0 litre second^-1
   I need to check if the AA degradation pathway really leads back to APC. Anyway, it is a convenient buffered pool to dump it back into. For the purposes of the full model we use a rate of degradation of 0.2/sec Raised decay to 0.4 : see PLA35.g notes for Feb17
11. PLA2_slash_PLA2_star__minus_Ca_minus_act: PLA2_slash_PLA2_star_ [geometry] + Ca [geometry] <=> PLA2_slash_PLA2_star__minus_Ca [geometry]
   rate = kf * PLA2_slash_PLA2_star_ * Ca - kb * PLA2_slash_PLA2_star__minus_Ca
   with kf = 9.00004e-15 litre^2 10^-6 mole^-1 second^-1, kb = 1.5e-16 litre second^-1
   To start off, same kinetics as the PLA2-Ca-act direct pathway. Oops ! Missed out the Ca input to this pathway first time round. Let\'s raise the forward rate about 3x to 5e-6. This will let us reduce the rather high rates we have used for the kenz on PLA2*-Ca. In fact, it may be that the rates are not that different, just that this pathway for getting the PLA2 to the memb is more efficien....
12. PLA2_slash_dephosphorylate_minus_PLA2_star_: PLA2_slash_PLA2_star_ [geometry] <=> PLA2_slash_PLA2_minus_cytosolic [geometry]
   rate = kf * PLA2_slash_PLA2_star_ - kb * PLA2_slash_PLA2_minus_cytosolic
   with kf = 2.55e-16 litre second^-1, kb = 0 litre second^-1
13. PLCbeta_slash_Act_minus_PLC_minus_Ca: Ca [geometry] + PLCbeta_slash_PLC [geometry] <=> PLCbeta_slash_PLC_minus_Ca [geometry]
   rate = kf * Ca * PLCbeta_slash_PLC - kb * PLCbeta_slash_PLC_minus_Ca
   with kf = 4.49995e-15 litre^2 10^-6 mole^-1 second^-1, kb = 1.5e-15 litre second^-1
   Affinity for Ca = 1uM without AlF, 0.1 with: from Smrcka et al science 251 pp 804-807 1991 so [Ca].kf = kb so kb/kf = 1 * 6e5 = 1/1.66e-6 11 June 1996: Raised affinity to 5e-6 to maintain balance. See notes.
14. PLCbeta_slash_Degrade_minus_IP3: IP3 [geometry] <=> PLCbeta_slash_Inositol [geometry]
   rate = kf * IP3 - kb * PLCbeta_slash_Inositol
   with kf = 3.75e-15 litre second^-1, kb = 0 litre second^-1
   The enzyme is IP3 5-phosphomonesterase. about 45K. Actual products are Ins(1,4)P2, and cIns(1:2,4,5)P3. review in Majerus et al Science 234 1519-1526, 1986. Meyer and Stryer 1988 PNAS 85:5051-5055 est decay of IP3 at 1-3/sec
15. PLCbeta_slash_Degrade_minus_DAG: DAG [geometry] <=> PLCbeta_slash_PC [geometry_sbo_1_sbc_]
   rate = kf * DAG - kb * PLCbeta_slash_PC
   with kf = 2.25e-16 litre second^-1, kb = 0 litre second^-1
   These rates are the same as for degrading IP3, but I am sure that they could be improved. Lets double kf to 0.2, since the amount of DAG in the cell should be <= 1uM. Need to double it again, for the same reason. kf now 0.5 27 June 1996 kf is now 0.02 to get 50 sec time course 30 Aug 1997: Raised kf to 0.11 to accomodate PLC_gamma 27 Mar 1998: kf now 0.15 for PLC_gamma
16. PLCbeta_slash_Act_minus_PLC_minus_by_minus_Gq: G_star_GTP [geometry] + PLCbeta_slash_PLC_minus_Ca [geometry] <=> PLCbeta_slash_PLC_minus_Ca_minus_Gq [geometry]
   rate = kf * G_star_GTP * PLCbeta_slash_PLC_minus_Ca - kb * PLCbeta_slash_PLC_minus_Ca_minus_Gq
   with kf = 3.78e-14 litre^2 10^-6 mole^-1 second^-1, kb = 1.5e-15 litre second^-1
   Affinity for Gq is > 20 nM (Smrcka et al Science251 804-807 1991) so [Gq].kf = kb so 40nM * 6e5 = kb/kf = 24e3 so kf = 4.2e-5, kb =1
17. PLCbeta_slash_Inact_minus_PLC_minus_Gq: PLCbeta_slash_PLC_minus_Ca_minus_Gq [geometry] <=> G_star_GDP [geometry] + PLCbeta_slash_PLC_minus_Ca [geometry]
   rate = kf * PLCbeta_slash_PLC_minus_Ca_minus_Gq - kb * G_star_GDP * PLCbeta_slash_PLC_minus_Ca
   with kf = 1.995e-17 litre second^-1, kb = 0 litre^2 10^-6 mole^-1 second^-1
   This process is assumed to be directly caused by the inactivation of the G*GTP to G*GDP. Hence, kf = .013 /sec = 0.8/min, same as the rate for Inact-G. kb = 0 since this is irreversible. We may be interested in studying the role of PLC as a GAP. If so, the kf would be faster here than in Inact-G
18. PLCbeta_slash_PLC_minus_bind_minus_Gq: PLCbeta_slash_PLC [geometry] + G_star_GTP [geometry] <=> PLCbeta_slash_PLC_minus_Gq [geometry]
   rate = kf * PLCbeta_slash_PLC * G_star_GTP - kb * PLCbeta_slash_PLC_minus_Gq
   with kf = 3.78e-15 litre^2 10^-6 mole^-1 second^-1, kb = 1.5e-15 litre second^-1
   this binding does not produce active PLC. This step was needed to implement the described (Smrcka et al) increase in affinity for Ca by PLC once Gq was bound. The kinetics are the same as the binding step for Ca-PLC to Gq. June 1996: Changed the kf to 4.2e-5 to 4.2e-6 to preserve balance around the reactions.
19. PLCbeta_slash_PLC_minus_Gq_minus_bind_minus_Ca: Ca [geometry] + PLCbeta_slash_PLC_minus_Gq [geometry] <=> PLCbeta_slash_PLC_minus_Ca_minus_Gq [geometry]
   rate = kf * Ca * PLCbeta_slash_PLC_minus_Gq - kb * PLCbeta_slash_PLC_minus_Ca_minus_Gq
   with kf = 4.49996e-14 litre^2 10^-6 mole^-1 second^-1, kb = 1.5e-15 litre second^-1
   this step has a high affinity for Ca, from Smrcka et al. 0.1uM so kf /kb = 1/6e4 = 1.666e-5:1. See the Act-PLC-by-Gq reac. 11 Jun 1996: Raised kf to 5e-5 based on match to conc-eff curves from Smrcka et al.
20. Gq_slash_RecLigandBinding: Gq_slash_mGluR [geometry] + Glu [geometry] <=> Gq_slash_Rec_minus_Glu [geometry]
   rate = kf * Gq_slash_mGluR * Glu - kb * Gq_slash_Rec_minus_Glu
   with kf = 2.52005e-14 litre^2 10^-6 mole^-1 second^-1, kb = 1.5e-14 litre second^-1
   kf = kf from text = 1e7 / M / sec = 10 /uM/sec = 10 / 6e5 / # / sec = 1.67e-5 kb = kr from text = 60 / sec Note that we continue to use uM here since [phenylephrine] is also in uM. From Martin et al FEBS Lett 316:2 191-196 1993 we have Kd = 600 nM Assuming kb = 10/sec, we get kf = 10/(0.6 uM * 6e5) = 2.8e-5 1/sec/#
21. Gq_slash_Basal_minus_Act_minus_G: Gq_slash_G_minus_GDP [geometry] <=> G_star_GTP [geometry] + BetaGamma [geometry]
   rate = kf * Gq_slash_G_minus_GDP - kb * G_star_GTP * BetaGamma
   with kf = 1.5e-19 litre second^-1, kb = 0 litre^2 10^-6 mole^-1 second^-1
   kf = kg1 = 0.01/sec, kb = 0. This is the basal exchange of GTP for GDP.
22. Gq_slash_Trimerize_minus_G: G_star_GDP [geometry] + BetaGamma [geometry] <=> Gq_slash_G_minus_GDP [geometry]
   rate = kf * G_star_GDP * BetaGamma - kb * Gq_slash_G_minus_GDP
   with kf = 9.00004e-15 litre^2 10^-6 mole^-1 second^-1, kb = 0 litre second^-1
   kf == kg3 = 1e-5 /cell/sec. As usual, there is no back-reaction kb = 0
23. Gq_slash_Inact_minus_G: G_star_GTP [geometry] <=> G_star_GDP [geometry]
   rate = kf * G_star_GTP - kb * G_star_GDP
   with kf = 1.995e-17 litre second^-1, kb = 0 litre second^-1
   From Berstein et al JBC 267:12 8081-8088 1992, kcat for GTPase activity of Gq is only 0.8/min
24. Gq_slash_Rec_minus_Glu_minus_bind_minus_Gq: Gq_slash_G_minus_GDP [geometry] + Gq_slash_Rec_minus_Glu [geometry] <=> Gq_slash_Rec_minus_Glu_minus_Gq [geometry]
   rate = kf * Gq_slash_G_minus_GDP * Gq_slash_Rec_minus_Glu - kb * Gq_slash_Rec_minus_Glu_minus_Gq
   with kf = 9.00004e-18 litre^2 10^-6 mole^-1 second^-1, kb = 1.5e-19 litre second^-1
   This is the k1-k2 equivalent for enzyme complex formation in the binding of Rec-Glu to Gq. See Fay et al Biochem 30 5066-5075 1991. kf = 5e-5 which is nearly the same as calculated by Fay et al. (4.67e-5) kb = .04 June 1996: Closer reading of Fay et al suggests that kb <= 0.0001, so kf = 1e-8 by detailed balance. This reaction appears to be neglible.
25. Gq_slash_Glu_minus_bind_minus_Rec_minus_Gq: Glu [geometry] + Gq_slash_Rec_minus_Gq [geometry] <=> Gq_slash_Rec_minus_Glu_minus_Gq [geometry]
   rate = kf * Glu * Gq_slash_Rec_minus_Gq - kb * Gq_slash_Rec_minus_Glu_minus_Gq
   with kf = 2.52005e-14 litre^2 10^-6 mole^-1 second^-1, kb = 1.5e-16 litre second^-1
   From Fay et al kb3 = kb = 1.06e-3 which is rather slow. k+1 = kf = 2.8e7 /M/sec= 4.67e-5/sec use 5e-5. However, the Kd from Martin et al may be more appropriate, as this is Glu not the system from Fay. kf = 2.8e-5, kb = 10 Let us compromise. since we have the Fay model, keep kf = k+1 = 2.8e-5. But kb (k-3) is .01 * k-1 from Fay. Scaling by .01, kb = .01 * 10 = 0.1
26. Gq_slash_Activate_minus_Gq: Gq_slash_Rec_minus_Glu_minus_Gq [geometry] <=> G_star_GTP [geometry] + BetaGamma [geometry] + Gq_slash_Rec_minus_Glu [geometry]
   rate = kf * Gq_slash_Rec_minus_Glu_minus_Gq - kb * G_star_GTP * BetaGamma * Gq_slash_Rec_minus_Glu
   with kf = 1.5e-17 litre second^-1, kb = 0 litre^3 10^-6 mole^-2 second^-1
   This is the kcat==k3 stage of the Rec-Glu ezymatic activation of Gq. From Berstein et al actiation is at .35 - 0.7/min From Fay et al Biochem 30 5066-5075 1991 kf = .01/sec From Nakamura et al J physiol Lond 474:1 35-41 1994 see time courses. Also (Berstein) 15-40% of gprot is in GTP-bound form on stim.
27. Gq_slash_Rec_minus_bind_minus_Gq: Gq_slash_G_minus_GDP [geometry] + Gq_slash_mGluR [geometry] <=> Gq_slash_Rec_minus_Gq [geometry]
   rate = kf * Gq_slash_G_minus_GDP * Gq_slash_mGluR - kb * Gq_slash_Rec_minus_Gq
   with kf = 9.00005e-16 litre^2 10^-6 mole^-1 second^-1, kb = 1.5e-15 litre second^-1
   Lets try out the same kinetics as the Rec-Glu-bind-Gq This is much too forward. We know that the steady-state amount of Rec-Gq should be 40% of the total amount of receptor. This is for a different receptor, still we can try to match the value. kf = 1e-6 and kb = 1 give 0.333:0.8 which is pretty close.
28. Gq_slash_Antag_minus_bind_minus_Rec_minus_Gq: Gq_slash_Rec_minus_Gq [geometry] + Gq_slash_mGluRAntag [geometry] <=> Gq_slash_Blocked_minus_rec_minus_Gq [geometry]
   rate = kf * Gq_slash_Rec_minus_Gq * Gq_slash_mGluRAntag - kb * Gq_slash_Blocked_minus_rec_minus_Gq
   with kf = 9.00005e-14 litre^2 10^-6 mole^-1 second^-1, kb = 1.5e-17 litre second^-1
   The rate consts give a total binding affinity of only

This is Ajay_Bhalla_2004_PKM_Tuning (BioModels MODEL9089491423).

Publication: PMID 15548210 (part 1 of 4)